D-galactosylononitol (cpd25016) in ModelSEED biochemistry

formula C13H24O11, charge 0, mass 356.0; SMILES CO[C@H]1[C@H](O)[C@@H](O)[C@@H](O)[C@@H](O)[C@@H]1O[C@H]1O[C@H](CO)[C@H](O)[C@H](O)[C@H]1O; InChIKey RSYNCMYDVZFZBP-NRORZAABSA-N

Synonyms: O-alpha-D-galactopyranosyl-(1,3)-4O-methyl-D-myo-inositol; galactosyl sequoyitol

MetaCyc CPD-8058

Formed in:
- Galactinol + 4-O-Methyl-myo-inositol <=> L-Inositol + D-galactosylononitol (rxn24747, EC 2.4.1.-)
- Galactinol + Sequoyitol <=> L-Inositol + D-galactosylononitol (rxn24760, EC 2.4.1.-)
Consumed in:
- Melitose + D-galactosylononitol <=> Stachyose + 4-O-Methyl-myo-inositol (rxn24748, EC 2.4.1.-)